MNXR114159: beta-citraurin:oxygen oxidoreductase (7,8-cleaving)

Reaction: 3beta-hydroxy-beta-cyclocitral (MNXM4177) + crocetin dialdehyde (MNXM4535) = O2 (MNXM735438) + (3R)-3-hydroxy-8'-apo-beta-carotenal (MNXM739226)
Mass and charge balanced.
Compounds:
- 3beta-hydroxy-beta-cyclocitral (MNXM4177; chebi:53167), C10H16O2, charge 0, SMILES CC1=C(C=O)C(C)(C)C[C@H](O)C1
- crocetin dialdehyde (MNXM4535; chebi:53166), C20H24O2, charge 0, SMILES C/C(C=O)=C\C=C\C(C)=C\C=C\C=C(C)\C=C\C=C(/C)C=O
- O2 (MNXM735438; chebi:15379), O2, charge 0, SMILES O=O
- (3R)-3-hydroxy-8'-apo-beta-carotenal (MNXM739226; chebi:53159), C30H40O2, charge 0, SMILES CC1=C(/C=C/C(C)=C/C=C/C(C)=C/C=C/C=C(C)/C=C/C=C(\C)C=O)C(C)(C)C[C@H](O)C1
EC numbers: 1.13.11.84 (crocetin dialdehyde synthase)

The same reaction in each source database:
- KEGG R10844 (beta-citraurin:oxygen oxidoreductase (7,8-cleaving)): beta-Citraurin + Oxygen <=> Crocetin dialdehyde + (3S)-3-Hydroxycyclocitral
- MetaCyc RXN-15980: beta-citraurin + dioxygen => 8',8-diapocarotene-8',8-dial + 3beta-hydroxy-beta-cyclocitral
- Rhea 43596: (3R)-3-hydroxy-8'-apo-beta-carotenal + O2 = crocetin dialdehyde + 3beta-hydroxy-beta-cyclocitral
- ModelSEED rxn42327: O2 + 3beta-hydroxy-8'-apo-beta-carotenal = Crocetin dialdehyde + (3S)-3-Hydroxycyclocitral
